9,10-EOT (cpd15040) in ModelSEED biochemistry

formula C18H27O3, charge -1, mass 291.0; SMILES CC/C=C\C/C=C\C=C1/OC1CCCCCCCC(=O)[O-]; InChIKey AAJODOMQIUQTFG-XAICKWAHSA-M

Synonyms: (9S)-(10E,12Z,15Z)-9,10-Epoxyoctadecatri-10,12,15-enoic acid; 9,10-EOTrE; 9,10-Epoxyoctadecatrienoic acid; 9,10-epoxy-10,12Z,15Z-octadecatrienoate; 9,10-epoxy-10,12Z,15Z-octadecatrienoic acid

KEGG C16324; MetaCyc CPD-8682

Formed in:
- 9(S)-HPOT => H2O + 9,10-EOT (rxn07655, EC 4.2.1.92)
Consumed in:
- 9,10-EOT => 10-OPDA (rxn07656)